Reactions and enzymes of one metabolic pathway
1. alpha-D-glucose 1-phosphate = D-glucose 6-phosphate
   enzyme: phosphoglucosamine mutase (EC 5.4.2.10) [Escherichia coli K-12 glmM; Bacillus subtilis subsp. subtilis str. 168 glmM]; phosphoglucomutase (alpha-D-glucose-1,6-bisphosphate-dependent) (EC 5.4.2.2) [Homo sapiens PGM1, PGM2; Mus musculus Pgm1, Pgm2; Saccharomyces cerevisiae S288C PGM1, PGM2; Escherichia coli K-12 pgm; Arabidopsis thaliana At1g23190, At1g70730, PGMP; Bacillus subtilis subsp. subtilis str. 168 pgcA]; phosphoacetylglucosamine mutase (EC 5.4.2.3) [Homo sapiens PGM3; Mus musculus Pgm3; Saccharomyces cerevisiae S288C PCM1; Arabidopsis thaliana DRT101]; phosphoglucomutase (glucose-cofactor) (EC 5.4.2.5); phosphomannomutase (EC 5.4.2.8) [Homo sapiens PMM1, PMM2; Mus musculus Pmm1, Pmm2; Saccharomyces cerevisiae S288C SEC53; Escherichia coli K-12 manB; Arabidopsis thaliana PMM]
   note: natural substrates
   ids: KEGG R08639; MetaCyc PHOSPHOGLUCMUT-RXN,RXN-16999; SABIO-RK 12817,7674; BRENDA BR18,BS1162
2. dTTP + alpha-D-glucose 1-phosphate = diphosphate + dTDP-alpha-D-glucose
   enzyme: glucose-1-phosphate thymidylyltransferase (EC 2.7.7.24) [Escherichia coli K-12 rfbA, rffH; Bacillus subtilis subsp. subtilis str. 168 rmlA]; UTP-monosaccharide-1-phosphate uridylyltransferase (EC 2.7.7.64) [Arabidopsis thaliana USP]; UTP-glucose-1-phosphate uridylyltransferase (EC 2.7.7.9) [Homo sapiens UGP2; Mus musculus Ugp2; Saccharomyces cerevisiae S288C UGP1, YHL012W; Escherichia coli K-12 galF, galU; Arabidopsis thaliana GLCNAC1PUT2, UGP1, UGP2, UGP3; Bacillus subtilis subsp. subtilis str. 168 gtaB, yngB, ytdA]
   note: natural substrates
   ids: KEGG R02328; MetaCyc DTDPGLUCOSEPP-RXN; SABIO-RK 2281,8935; BRENDA BR47871,BS426212
3. dTDP-beta-L-rhamnose + NADP+ = dTDP-4-dehydro-beta-L-rhamnose + NADPH + H+
   enzyme: dTDP-4-dehydrorhamnose reductase (EC 1.1.1.133) [Escherichia coli K-12 rfbD; Arabidopsis thaliana NRS/ER]
   note: natural substrates
   ids: KEGG R02777; MetaCyc DTDPDEHYRHAMREDUCT-RXN; SABIO-RK 2654; BRENDA BR29200,BS187147
4. dTDP-alpha-D-glucose = dTDP-4-dehydro-6-deoxy-alpha-D-glucose + H2O
   enzyme: dTDP-glucose 4,6-dehydratase (EC 4.2.1.46) [Escherichia coli K-12 rfbB, rffG; Bacillus subtilis subsp. subtilis str. 168 rfbB]; UDP-glucose 4,6-dehydratase (EC 4.2.1.76) [Homo sapiens TGDS; Mus musculus Tgds; Arabidopsis thaliana RHM1, RHM2, RHM3]
   note: natural substrates
   ids: KEGG R06513; MetaCyc DTDPGLUCDEHYDRAT-RXN; SABIO-RK 2648,8948; BRENDA BR425
5. dTDP-4-dehydro-6-deoxy-alpha-D-glucose = dTDP-4-dehydro-beta-L-rhamnose
   enzyme: dTDP-4-dehydrorhamnose 3,5-epimerase (EC 5.1.3.13) [Escherichia coli K-12 rfbC; Arabidopsis thaliana NRS/ER]
   note: natural substrates
   ids: KEGG R06514; MetaCyc DTDPDEHYDRHAMEPIM-RXN; SABIO-RK 2651; BRENDA BR188,BS368619
Gene names in square brackets are Swiss-Prot proteins with that EC number.

Pathway: dTDP-beta-L-rhamnose biosynthesis (MetaCyc pathway; reactions matched in BKMS-react)